slc30a1a (ZFIN:ZDB-GENE-040426-1840)
Organism: Danio rerio
Type: Gene Ontology causal activity model

Annotated activities:
- slc30a1a acts causally upstream of or within zinc ion transport [PMID 16500426]
- slc30a1a acts causally upstream of or within response to zinc ion [PMID 18477665]
- slc30a1a has zinc ion transmembrane transporter activity [PMID 16500426]